References for The P-type ATPase (P-ATPase) Superfamily (TC 3.A.3) (part 1 of 4)
============================================================

and Migocka M. (2015). Copper-transporting ATPases: The evolutionarily conserved machineries for balancing copper in living systems. IUBMB Life. 67(10):737-45.
Abe, K., J. Shimokawa, M. Naito, K. Munson, O. Vagin, G. Sachs, H. Suzuki, K. Tani, and Y. Fujiyoshi. (2017). The cryo-EM structure of gastric H,K-ATPase with bound BYK99, a high-affinity member of K-competitive, imidazo[1,2-a]pyridine inhibitors. Sci Rep 7: 6632.
Abe, K., K. Tani, T. Friedrich, and Y. Fujiyoshi. (2012). Cryo-EM structure of gastric H+,K+-ATPase with a single occupied cation-binding site. Proc. Natl. Acad. Sci. USA 109: 18401-18406.
Abe, K., P. Marimuthu, Y. Qian, C.C. Gopalasingam, C. Gerle, H. Shigematsu, K. Tanaka, and H. Khandelia. (2025). A unique gating mechanism revealed by the cryo-EM structure of monomeric ATP9A flippase. J. Biol. Chem. 110631. [Epub: Ahead of Print]
Abe, K., T. Nishizawa, and P. Artigas. (2023). An unusual conformation from Na-sensitive non-gastric proton pump mutants reveals molecular mechanisms of cooperative Na-binding. Biochim. Biophys. Acta. Mol. Cell Res 1870: 119543.
Abeyrathna, N., , S. Abeyrathna, , M.T. Morgan, , C.J. Fahrni, , and G. Meloni,. (2020). Transmembrane Cu(I) P-type ATPase pumps are electrogenic uniporters. Dalton Trans 49: 16082-16094.
Abeyrathna, S.S., N.S. Abeyrathna, P. Basak, G.W. Irvine, L. Zhang, and G. Meloni. (2023). Plastic recognition and electrogenic uniport translocation of 1-, 2-, and 3-row transition and post-transition metals by primary-active transmembrane P-type ATPase pumps. Chem Sci 14: 6059-6078.
Adle, D.J., D. Sinani, H. Kim, and J. Lee. (2007). A cadmium-transporting P1B-type ATPase in yeast Saccharomyces cerevisiae. J. Biol. Chem. 282: 947-955.
Aguilella, M., B. Garciadeblás, L. Fernández Pacios, and B. Benito. (2023). Phylogenetic and Structure-Function Analyses of ENA ATPases: A Case Study of the ENA1 Protein from the Fungus. Int J Mol Sci 25:.
Ahmad, M., S.A. Gartland, and M.J. Langton. (2023). Photo- and Redox-Regulated Transmembrane Ion Transporters. Angew Chem Int Ed Engl e202308842. [Epub: Ahead of Print]
Ahn, W., M.G. Lee, K.H. Kim, and S. Muallem. (2003). Multiple effects of SERCA2b mutations associated with Darier's disease. J. Biol. Chem. 278: 20795-20801.
Alevizopoulos, K., T. Calogeropoulou, F. Lang, and C. Stournaras. (2014). Na+/K+ ATPase inhibitors in cancer. Curr Drug Targets 15: 988-1000.
Alves, V.S. and F.A. Oliveira. (2024). Plasma membrane calcium ATPase powered by glycolysis is the main mechanism for calcium clearance in the hippocampal pyramidal neuron. Life Sci 344: 122554.
Amm, I., M. Weberruss, A. Hellwig, J. Schwarz, M. Tatarek-Nossol, C. Lüchtenborg, M. Kallas, B. Brügger, E. Hurt, and W. Antonin. (2023). Distinct domains in Ndc1 mediate its interaction with the Nup84 complex and the nuclear membrane. J. Cell Biol. 222:.
Anthonisen, A.N., J.D. Clausen, and J.P. Andersen. (2006). Mutational analysis of the conserved TGES loop of sarcoplasmic reticulum Ca2+-ATPase. J. Biol. Chem. 281: 31572-31582.
Antonaci, F., S. Ravaglia, G.S. Grieco, S. Gagliardi, C. Cereda, and A. Costa. (2021). Familial hemiplegic migraine type 2 due to a novel missense mutation in ATP1A2. J Headache Pain 22: 12.
Arashiki, N., Y. Takakuwa, N. Mohandas, J. Hale, K. Yoshida, H. Ogura, T. Utsugisawa, S. Ohga, S. Miyano, S. Ogawa, S. Kojima, and H. Kanno. (2016). ATP11C is a major flippase in human erythrocytes and its defect causes congenital hemolytic anemia. Haematologica 101: 559-565.
Aravind, L., M.Y. Galperin, and E.V. Koonin. (1998). The catalytic domain of the P-type ATPase has the haloacid dehalogenase fold. Trends Biochem. Sci. 23: 127-129.
Artigas, P., D.J. Meyer, V.C. Young, K. Spontarelli, J. Eastman, E. Strandquist, H. Rui, B. Roux, M.A. Birk, H. Nakanishi, K. Abe, and C. Gatto. (2023). A Na pump with reduced stoichiometry is up-regulated by brine shrimp in extreme salinities. Proc. Natl. Acad. Sci. USA 120: e2313999120.
Ataullakhanov, F.I., M.V. Martinov, Q. Shi, and V.M. Vitvitsky. (2022). Significance of two transmembrane ion gradients for human erythrocyte volume stabilization. PLoS One 17: e0272675.
Auer, M., G.A. Scarborough, and W. Kühlbrandt. (1999). Surface crystallisation of the plasma membrane H+-ATPase on a carbon support film for electron crystallography. J. Mol. Biol. 287: 961-968.
Autry, J.M., J.E. Rubin, S.D. Pietrini, D.L. Winters, S.L. Robia, and D.D. Thomas. (2011). Oligomeric interactions of sarcolipin and the Ca-ATPase. J. Biol. Chem. 286: 31697-31706.
Awda, B.J., I.V. Mahoney, M. Pettitt, M. Imran, G. Katselis, and M. Buhr. (2023). Existence and Importance of Na+K+-ATPase in the Plasma Membrane of Boar Spermatozoa. Can J. Physiol. Pharmacol. [Epub: Ahead of Print]
Axelsen, K.B. and M.G. Palmgren. (1998). Evolution of substrate specificities in the P-type ATPase superfamily. J. Mol. Evol. 46: 84-101.
Backal, A., M. Velinov, J. Garcia, and C.L. Louis. (2024). Novel, likely pathogenic variant in associated with Menkes disease diagnosed with ultrarapid genome sequencing. BMJ Case Rep 17:.
Baekgaard, L., L. Luoni, M.I. De Michelis, and M.G. Palmgren. (2006). The plant plasma membrane Ca2+ pump ACA8 contains overlapping as well as physically separated autoinhibitory and calmodulin-binding domains. J. Biol. Chem. 281: 1058-1065.
Baekgaard, L., M.D. Mikkelsen, D.M. Sørensen, J.N. Hegelund, D.P. Persson, R.F. Mills, Z. Yang, S. Husted, J.P. Andersen, M.J. Buch-Pedersen, J.K. Schjoerring, L.E. Williams, and M.G. Palmgren. (2010). A combined zinc/cadmium sensor and zinc/cadmium export regulator in a heavy metal pump. J. Biol. Chem. 285: 31243-31252.
Baldridge RD., Xu P. and Graham TR. (2013). Type IV P-type ATPases distinguish mono- versus diacyl phosphatidylserine using a cytofacial exit gate in the membrane domain. J Biol Chem. 288(27):19516-27.
Baldridge, R.D. and T.R. Graham. (2012). Identification of residues defining phospholipid flippase substrate specificity of type IV P-type ATPases. Proc. Natl. Acad. Sci. USA 109: E290-298.
Baloglu, E. (2023). Hypoxic Stress-Dependent Regulation of Na,K-ATPase in Ischemic Heart Disease. Int J Mol Sci 24:.
Banga, S., M. Mishra, S.D. Heinze-Milne, H.J. Jansen, R.A. Rose, and S.E. Howlett. (2023). Chronic testosterone deficiency increases late inward sodium current and promotes triggered activity in ventricular myocytes from aging male mice. Am. J. Physiol. Heart Circ Physiol 325: H264-H277.
Banuelos, M.A. and A. Rodríguez-Navarro. (1998). P-type ATPases mediate sodium and potassium effluxes in Schwanniomyces occidentalis. J. Biol. Chem. 273: 1640-1646.
Baranano, D.E., H. Wolosker, B. Bae, R. K. Barrow, S.H. Snyder, and C.D. Ferris. (2000). A mammalian iron ATPase induced by iron. J. Biol. Chem. 275: 15166-15173.
Barcelos, R.C.S., H.Z. Rosa, K. Roversi, C.D.S. Tibúrcio-Machado, P.T. Inchaki, M.E. Burger, and C.A.S. Bier. (2020). Apical periodontitis induces changes on oxidative stress parameters and increases Na/K-ATPase activity in adult rats. Arch Oral Biol 118: 104849.
Barnes, N., R. Tsivkovskii, N. Tsivkovskaia, and S. Lutsenko. (2005). The copper-transporting ATPases, Menkes and Wilson disease proteins, have distinct roles in adult and developing cerebellum. J. Biol. Chem. 280: 9640-9645.
Barry, A.N., A. Otoikhian, S. Bhatt, U. Shinde, R. Tsivkovskii, N.J. Blackburn, and S. Lutsenko. (2011). The lumenal loop Met672-Pro707 of copper-transporting ATPase ATP7A binds metals and facilitates copper release from the intramembrane sites. J. Biol. Chem. 286: 26585-26594.
Batool, T.S., R. Aslam, A. Gul, R.Z. Paracha, M. Ilyas, K. De Abreu, F. Munir, R. Amir, and L.E. Williams. (2023). Genome-wide analysis of heavy metal ATPases (HMAs) in Poaceae species and their potential role against copper stress in Triticum aestivum. Sci Rep 13: 7551.
Beard, S.J., R. Hashim, J. Membrillo-Hernández, M.N. Hughes, and R.K. Poole. (1997). Zinc(II) tolerance in Escherichia coli K-12: evidence that the zntA gene (o732) encodes a cation transport ATPase. Mol. Microbiol. 25: 883-891.
Benito B., Garciadeblas B., Perez-Martin J. and Rodriguez-Navarro A. (2009). Growth at high pH and sodium and potassium tolerance in media above the cytoplasmic pH depend on ENA ATPases in Ustilago maydis. Eukaryot Cell. 8(6):821-9.
Benito, B., B. Garciadeblás, and A. Rodríguez-Navarro. (2002). Potassium- or sodium-efflux ATPase, a key enzyme in the evolution of fungi. Microbiology 148: 933-941.
Benito, B., B. Garciadeblás, and A. Rodríguez-Navarro. (2000). Molecular cloning of the calcium and sodium ATPases in Neurospora crassa. Mol. Microbiol. 35: 1079-1088.
Berrocal, M., I. Corbacho, C. Gutierrez-Merino, and A.M. Mata. (2018). Methylene blue activates the PMCA activity and cross-interacts with amyloid β-peptide, blocking Aβ-mediated PMCA inhibition. Neuropharmacology 139: 163-172.
Bertini, I. and A. Rosato. (2008). Menkes disease. Cell Mol Life Sci 65(1): 89-91.
Bitter, R.M., S. Oh, Z. Deng, S. Rahman, R.K. Hite, and P. Yuan. (2022). Structure of the Wilson disease copper transporter ATP7B. Sci Adv 8: eabl5508.
Bock, K.W., D. Honys, J.M. Ward, S. Padmanaban, E.P. Nawrocki, K.D. Hirschi, D. Twell, and H. Sze. (2006). Integrating membrane transport with male gametophyte development and function through transcriptomics. Plant Physiol. 140: 1151-1168.
Bonza, M.C., H. Martin, M. Kang, G. Lewis, T. Greiner, S. Giacometti, J.L. Van Etten, M.I. De Michelis, G. Thiel, and A. Moroni. (2010). A functional calcium-transporting ATPase encoded by chlorella viruses. J Gen Virol 91: 2620-2629.
Boudehen, Y.M., M. Faucher, X. Maréchal, R. Miras, J. Rech, Y. Rombouts, O. Sénèque, M. Wallat, P. Demange, J.Y. Bouet, O. Saurel, P. Catty, C. Gutierrez, and O. Neyrolles. (2022). Mycobacterial resistance to zinc poisoning requires assembly of P-ATPase-containing membrane metal efflux platforms. Nat Commun 13: 4731.
Boutin, J.A., S. Bedut, M. Jullian, M. Galibert, L. Frankiewicz, P. Gloanec, G. Ferry, K. Puget, and J. Leprince. (2022). Caloxin-derived peptides for the inhibition of plasma membrane calcium ATPases. Peptides 154: 170813.
Bowman, B.J., S. Abreu, E. Margolles-Clark, M. Draskovic, and E.J. Bowman. (2011). Role of four calcium transport proteins, encoded by nca-1, nca-2, nca-3, and cax, in maintaining intracellular calcium levels in Neurospora crassa. Eukaryot. Cell. 10: 654-661.
Braiterman, L., L. Nyasae, F. Leves, and A.L. Hubbard. (2011). Critical roles for the COOH terminus of the Cu-ATPase ATP7B in protein stability, trans-Golgi network retention, copper sensing, and retrograde trafficking. Am. J. Physiol. Gastrointest Liver Physiol 301: G69-81.
Braiterman, L.T., A. Murthy, S. Jayakanthan, L. Nyasae, E. Tzeng, G. Gromadzka, T.B. Woolf, S. Lutsenko, and A.L. Hubbard. (2014). Distinct phenotype of a Wilson disease mutation reveals a novel trafficking determinant in the copper transporter ATP7B. Proc. Natl. Acad. Sci. USA 111: E1364-1373.
Bramkamp, M., K. Altendorf, and J.C. Greie. (2007) Common patterns and unique features of P-type ATPases: a comparative view on the KdpFABC complex from Escherichia coli (Review). Mol. Membr. Biol. 24: 375-386.
Bryde, S., H. Hennrich, P.M. Verhulst, P.F. Devaux, G. Lenoir, and J.C. Holthuis. (2010). CDC50 proteins are critical components of the human class-1 P4-ATPase transport machinery. J. Biol. Chem. 285: 40562-40572.
Bublitz, M., H. Poulsen, J.P. Morth, and P. Nissen. (2010). In and out of the cation pumps: P-type ATPase structure revisited. Curr. Opin. Struct. Biol. 20: 431-439.
Burke, R., E. Commons, and J. Camakaris. (2008). Expression and localisation of the essential copper transporter DmATP7 in Drosophila neuronal and intestinal tissues. Int J Biochem. Cell Biol. 40: 1850-1860.
Cai, K., H. Gao, X. Wu, S. Zhang, Z. Han, X. Chen, G. Zhang, and F. Zeng. (2019). The Ability to Regulate Transmembrane Potassium Transport in Root Is Critical for Drought Tolerance in Barley. Int J Mol Sci 20:.
Cairo, E.R., T. Friedrich, H.G. Swarts, N.V. Knoers, R.J. Bindels, L.A. Monnens, P.H. Willems, J.J. De Pont, and J.B. Koenderink. (2008). Impaired routing of wild type FXYD2 after oligomerisation with FXYD2-G41R might explain the dominant nature of renal hypomagnesemia. Biochim. Biophys. Acta. 1778: 398-404.
Calì, T., M. Brini, and E. Carafoli. (2017). Regulation of Cell Calcium and Role of Plasma Membrane Calcium ATPases. Int Rev Cell Mol Biol 332: 259-296.
Calì, T., R. Lopreiato, J. Shimony, M. Vineyard, M. Frizzarin, G. Zanni, G. Zanotti, M. Brini, M. Shinawi, and E. Carafoli. (2015). A Novel Mutation in Isoform 3 of the Plasma Membrane Ca2+ Pump Impairs Cellular Ca2+ Homeostasis in a Patient with Cerebellar Ataxia and Laminin Subunit 1α Mutations. J. Biol. Chem. 290: 16132-16141.
Cao, Z.Z., X.Y. Lin, Y.J. Yang, M.Y. Guan, P. Xu, and M.X. Chen. (2019). Gene identification and transcriptome analysis of low cadmium accumulation rice mutant (lcd1) in response to cadmium stress using MutMap and RNA-seq. BMC Plant Biol 19: 250.
Carpinelli, M.R., M.G. Manning, B.T. Kile, and A.B. Rachel. (2013). Two ENU-induced alleles of Atp2b2 cause deafness in mice. PLoS One 8: e67479.
Carullo, N., G. Fabiano, M. D''Agostino, M.T. Zicarelli, M. Musolino, P. Presta, A. Michael, M. Andreucci, D. Bolignano, and G. Coppolino. (2023). New Insights on the Role of Marinobufagenin from Bench to Bedside in Cardiovascular and Kidney Diseases. Int J Mol Sci 24:.
Catty, P., A.D. d’Exaerde, and A. Goffeau. (1997). The complete inventory of the yeast Saccharomyces cerevisiae P-type transport ATPases. FEBS Lett. 409: 325-332.
Čechová, P., K. Berka, and M. Kubala. (2016). Ion Pathways in the Na+/K+-ATPase. J Chem Inf Model 56: 2434-2444.
Chan, H., V. Babayan, E. Blyumin, C. Gandhi, K. Hak, D. Harake, K. Kumar, P. Lee, T.T. Li, H.Y. Liu, T.C. Lo, C.J. Meyer, S. Stanford, K.S. Zamora, and M.H. Saier, Jr. (2010). The p-type ATPase superfamily. J. Mol. Microbiol. Biotechnol. 19: 5-104.
Chantalat, S., S.K. Park, Z. Hua, K. Liu, R. Gobin, A. Peyroche, A. Rambourg, T.R. Graham, and C.L. Jackson. (2004). The Arf activator Gea2p and the P-type ATPase Drs2p interact at the Golgi in Saccharomyces cerevisiae. J Cell Sci 117: 711-722.
Chaoprasid, P., S. Nookabkaew, R. Sukchawalit, and S. Mongkolsuk. (2015). Roles of Agrobacterium tumefaciens C58 ZntA and ZntB and the transcriptional regulator ZntR in controlling Cd2+/Zn2+/Co2+ resistance and the peroxide stress response. Microbiology 161: 1730-1740.
Chaubey, P.M., L. Hofstetter, B. Roschitzki, and B. Stieger. (2016). Proteomic Analysis of the Rat Canalicular Membrane Reveals Expression of a Complex System of P4-ATPases in Liver. PLoS One 11: e0158033.
Chaumette, B., V. Ferrafiat, A. Ambalavanan, A. Goldenberg, A. Dionne-Laporte, D. Spiegelman, P.A. Dion, P. Gerardin, C. Laurent, D. Cohen, J. Rapoport, and G.A. Rouleau. (2020). Missense variants in ATP1A3 and FXYD gene family are associated with childhood-onset schizophrenia. Mol Psychiatry 25: 821-830.
Chen P., Chakraborty S., Mukhopadhyay S., Lee E., Paoliello MM., Bowman AB. and Aschner M. (2015). Manganese homeostasis in the nervous system. J Neurochem. 134(4):601-10.
Chen, C.C., B.R. Chen, Y. Wang, P. Curman, H.A. Beilinson, R.M. Brecht, C.C. Liu, R.J. Farrell, J. de Juan-Sanz, L.M. Charbonnier, S. Kajimura, T.A. Ryan, D.G. Schatz, T.A. Chatila, J.D. Wikstrom, J.K. Tyler, and B.P. Sleckman. (2021). Sarco/endoplasmic reticulum Ca2+-ATPase (SERCA) activity is required for V(D)J recombination. J Exp Med 218:.
Chen, H.Y., R.D. Roer, and R.D. Watson. (2013). Molecular cloning of a plasma membrane Ca²⁺ ATPase (PMCA) from Y-organs of the blue crab (Callinectes sapidus), and determination of spatial and temporal patterns of PMCA gene expression. Gene 522: 8-17.
Chen, X., M. Zhou, S. Zhang, J. Yin, P. Zhang, X. Xuan, P. Wang, Z. Liu, B. Zhou, and M. Yang. (2021). Cryo-EM structures and transport mechanism of human P5B type ATPase ATP13A2. Cell Discov 7: 106.
Chen, Y., C. Cao, Z. Guo, Q. Zhang, S. Li, X. Zhang, J. Gong, and Y. Shen. (2020). Herbivore exposure alters ion fluxes and improves salt tolerance in a desert shrub. Plant Cell Environ 43: 400-419.
Chen, Y.Z., K. Klöditz, E.S. Lee, D.P. Nguyen, Q. Yuan, J. Johnson, Y. Lee-Yow, A. Hall, S. Mitani, N.S. Xia, B. Fadeel, and D. Xue. (2019). Structure and function analysis of the aminophospholipid translocase TAT-1. J Cell Sci 132:.
Chen, Z., S. Watanabe, H. Hashida, M. Inoue, Y. Daigaku, M. Kikkawa, and K. Inaba. (2023). Cryo-EM structures of human SPCA1a reveal the mechanism of Ca/Mn transport into the Golgi apparatus. Sci Adv 9: eadd9742.
Chesi, A., A. Kilaru, X. Fang, A.A. Cooper, and A.D. Gitler. (2012). The role of the Parkinson's disease gene PARK9 in essential cellular pathways and the manganese homeostasis network in yeast. PLoS One 7: e34178.
Chintalapati, S., R. Al Kurdi, A.C. van Scheltinga, and W. Kühlbrandt. (2008). Membrane structure of CtrA3, a copper-transporting P-type-ATPase from Aquifex aeolicus. J. Mol. Biol. 378: 581-595.
Chkadua, G., E. Nozadze, L. Tsakadze, L. Shioshvili, N. Arutinova, M. Leladze, S. Dzneladze, and M. Javakhishvili. (2022). Effect of HO on Na,K-ATPase. J. Bioenerg. Biomembr. 54: 241-249.
Cho, T., A. Ishii-Kato, Y. Fukata, Y. Nakayama, K. Iida, M. Fukata, and H. Iida. (2016). Coupling of a voltage-gated Ca2+ channel homologue with a plasma membrane H+ -ATPase in yeast. Genes Cells. [Epub: Ahead of Print]
Cohen, Y., M. Megyeri, O.C. Chen, G. Condomitti, I. Riezman, U. Loizides-Mangold, A. Abdul-Sada, N. Rimon, H. Riezman, F.M. Platt, A.H. Futerman, and M. Schuldiner. (2013). The yeast p5 type ATPase, spf1, regulates manganese transport into the endoplasmic reticulum. PLoS One 8: e85519.
Coleman JA., Kwok MC. and Molday RS. (2009). Localization, purification, and functional reconstitution of the P4-ATPase Atp8a2, a phosphatidylserine flippase in photoreceptor disc membranes. J Biol Chem. 284(47):32670-9.
Coleman, J.A. and R.S. Molday. (2011). Critical role of the β-subunit CDC50A in the stable expression, assembly, subcellular localization, and lipid transport activity of the P4-ATPase ATP8A2. J. Biol. Chem. 286: 17205-17216.
Corradi, G.R., L.R. Mazzitelli, G.D. Petrovich, F. de Tezanos Pinto, L. Rochi, and H.P. Adamo. (2021). Plasma Membrane Ca Pump PMCA4z Is More Active Than Splicing Variant PMCA4x. Front Cell Neurosci 15: 668371.
Cronin S.R., R. Rao, R.Y. Hampton. (2002). Cod1p/Spf1p is a P-type ATPase involved in ER function and Ca2+ homeostasis. J. Cell. Biol. 157: 1017-1028.
Da'dara, A.A., Z. Faghiri, G. Krautz-Peterson, R. Bhardwaj, and P.J. Skelly. (2013). Schistosome Na,K-ATPase as a therapeutic target. Trans R Soc Trop Med Hyg 107: 74-82.
Darby, P.J., C.Y. Kwan, and E.E. Daniel. (2016). Use of calcium pump inhibitors in the study of calcium regulation in smooth muscle. Biol Signals 2: 293-304.
Darland-Ransom, M., X. Wang, C.L. Sun, J. Mapes, K. Gengyo-Ando, S. Mitani, and D. Xue. (2008). Role of C. elegans TAT-1 protein in maintaining plasma membrane phosphatidylserine asymmetry. Science 320: 528-531.
de Meis, L. (2003). Brown adipose tissue Ca2+-ATPase. Uncoupled ATP hydrolysis and thermogenic activity. J. Biol. Chem. 278: 41856-41861.
de Meis, L., A.P. Arruda, R.M. da Costa, and M. Benchimol. (2006). Identification of a Ca2+-ATPase in brown adipose tissue mitochondria: regulation of thermogenesis by ATP and Ca2+. J. Biol. Chem. 281: 16384-16390.
de Tezanos Pinto, F. and H.P. Adamo. (2006). Deletions in the A(L) region of the h4xb plasma membrane Ca2+ pump. High apparent affinity for Ca2+ of a deletion mutant resembling the alternative spliced form h4zb. FEBS Lett. 580: 1576-1580.
Dederer, V. and M.K. Lemberg. (2021). Transmembrane dislocases: a second chance for protein targeting. Trends Cell Biol. 31: 898-911.
Dehay, B., M. Martinez-Vicente, A. Ramirez, C. Perier, C. Klein, M. Vila, and E. Bezard. (2012). Lysosomal dysfunction in Parkinson disease: ATP13A2 gets into the groove. Autophagy 8: 1389-1391.
Demirsoy, S., S. Martin, S. Motamedi, S. van Veen, T. Holemans, C. Van den Haute, A. Jordanova, V. Baekelandt, P. Vangheluwe, and P. Agostinis. (2017). ATP13A2/PARK9 regulates endo-/lysosomal cargo sorting and proteostasis through a novel PI(3, 5)P2-mediated scaffolding function. Hum Mol Genet 26: 1656-1669.
Dempski, R.E., K. Hartung, T. Friedrich, and E. Bamberg. (2006). Fluorometric measurements of intermolecular distances between the α- and β-subunits of the Na+/K+-ATPase. J. Biol. Chem. 281: 36338-36346.
Demurtas, O.C., R. de Brito Francisco, E. Martinoia, and G. Giuliano. (2020). Transportomics for the Characterization of Plant Apocarotenoid Transmembrane Transporters. Methods Mol Biol 2083: 89-99.
Desmond, P.F., A. Labuza, J. Muriel, M.L. Markwardt, A.E. Mancini, M.A. Rizzo, and R.J. Bloch. (2017). Interactions between Small Ankyrin 1 and Sarcolipin Coordinately Regulate Activity of the Sarco(endo)plasmic Reticulum Ca2+-ATPase (SERCA1). J. Biol. Chem. [Epub: Ahead of Print]
Dhalla, N.S., V. Elimban, and A.D. Adameova. (2024). Role of Na-K ATPase Alterations in the Development of Heart Failure. Int J Mol Sci 25:.
Dieudonné, T., F. Kümmerer, M.J. Laursen, C. Stock, R.K. Flygaard, S. Khalid, G. Lenoir, J.A. Lyons, K. Lindorff-Larsen, and P. Nissen. (2023). Activation and substrate specificity of the human P4-ATPase ATP8B1. Nat Commun 14: 7492.
Dimitrov, A.G. (2023). Resting membrane state as an interplay of electrogenic transporters with various pumps. Pflugers Arch 475: 1113-1128.
Ding, J., Z. Wu, B.P. Crider, Y. Ma, X. Li, C. Slaughter, L. Gong, and X. Xie. (2000). Identification and functional expression of four isoforms of ATPase II, the putative aminophospholipid translocase. Effect of isoform variation on the ATPase activity and phospholipid specificity. J. Biol. Chem. 275: 23378-23386.
Ding, M., M. Zhang, H. Zeng, Y. Hayashi, Y. Zhu, and T. Kinoshita. (2021). Molecular basis of plasma membrane H-ATPase function and potential application in the agricultural production. Plant Physiol. Biochem 168: 10-16.
Doğanli, C., H.C. Beck, A.B. Ribera, C. Oxvig, and K. Lykke-Hartmann. (2013). α3Na+/K+-ATPase deficiency causes brain ventricle dilation and abrupt embryonic motility in zebrafish. J. Biol. Chem. 288: 8862-8874.
Docampo R., Moreno SN. and Plattner H. (2014). Intracellular calcium channels in protozoa. Eur J Pharmacol. 739:4-18.
Doganli, C., K. Kjaer-Sorensen, C. Knoeckel, H.C. Beck, J.R. Nyengaard, B. Honoré, P. Nissen, A. Ribera, C. Oxvig, and K. Lykke-Hartmann. (2012). The α2Na+/K+-ATPase is critical for skeletal and heart muscle function in zebrafish. J Cell Sci 125: 6166-6175.
Drees SL., Beyer DF., Lenders-Lomscher C. and Lubben M. (2015). Distinct functions of serial metal-binding domains in the Escherichia coli P1 B -ATPase CopA. Mol Microbiol. 97(3):423-38.
Dubey, V., D. Stokes, B.P. Pedersen, and H. Khandelia. (2021). An intracellular pathway controlled by the N-terminus of the pump subunit inhibits the bacterial KdpFABC ion pump in high K conditions. J. Mol. Biol. 167008. [Epub: Ahead of Print]
Dyla, M., D.S. Terry, M. Kjaergaard, T.L. Sørensen, J. Lauwring Andersen, J.P. Andersen, C. Rohde Knudsen, R.B. Altman, P. Nissen, and S.C. Blanchard. (2017). Dynamics of P-type ATPase transport revealed by single-molecule FRET. Nature 551: 346-351.
Dyla, M., M. Kjærgaard, H. Poulsen, and P. Nissen. (2020). Structure and Mechanism of P-Type ATPase Ion Pumps. Annu. Rev. Biochem. 89: 583-603.
Eide, D.J. (1998). The molecular biology of metal ion transport in Saccharomyces cerevisiae. Annu. Rev. Nutr. 18: 441-469.
Einholm, A.P., H.N. Nielsen, R. Holm, M.S. Toustrup-Jensen, and B. Vilsen. (2016). Importance of a Potential Protein Kinase A Phosphorylation Site of Na+,K+-ATPase and Its Interaction Network for Na+ Binding. J. Biol. Chem. 291: 10934-10947.
Einholm, A.P., J.P. Andersen, and B. Vilsen. (2007). Roles of transmembrane segment M1 of Na(+), K(+)-ATPase and Ca (2+)-ATPase, the gatekeeper and the pivot. J. Bioenerg. Biomembr. 39(5-6):357-66.
Ekberg, K., B.P. Pedersen, D.M. Sørensen, A.K. Nielsen, B. Veierskov, P. Nissen, M.G. Palmgren, and M.J. Buch-Pedersen. (2010). Structural identification of cation binding pockets in the plasma membrane proton pump. Proc. Natl. Acad. Sci. USA 107: 21400-21405.
Ekberg, K., M.G. Palmgren, B. Veierskov, and M.J. Buch-Pedersen. (2010). A Novel Mechanism of P-type ATPase Autoinhibition Involving Both Termini of the Protein. J. Biol. Chem. 285: 7344-7350.
Elvington, S.M., F. Bu, and J.W. Nichols. (2005). Fluorescent, acyl chain-labeled phosphatidylcholine analogs reveal novel transport pathways across the plasma membrane of yeast. J. Biol. Chem. 280: 40957-40964.
Eren, E., Kennedy, D.C., Maroney, M.J., and Arguello, J.M. (2006). A novel regulatory metal binding domain is present in the C terminus of Arabidopsis Zn2+-ATPase HMA2. J. Biol. Chem. 281: 33881-33891.
Espeso, E.A. (2016). The CRaZy Calcium Cycle. Adv Exp Med Biol 892: 169-186.
Espinoza-Fonseca, L.M. (2019). Probing the effects of nonannular lipid binding on the stability of the calcium pump SERCA. Sci Rep 9: 3349.
Espinoza-Fonseca, L.M. (2021). Structural Basis for the Function of the C-Terminal Proton Release Pathway in the Calcium Pump. Int J Mol Sci 22:.
Espinoza-Fonseca, L.M., J.M. Autry, and D.D. Thomas. (2014). Microsecond molecular dynamics simulations of Mg²⁺- and K⁺-bound E1 intermediate states of the calcium pump. PLoS One 9: e95979.
Ettema, T.J., A.B. Brinkman, P.P. Lamers, N.G. Kornet, W.M. de Vos, and J. van der Oost. (2006). Molecular characterization of a conserved archaeal copper resistance (cop) gene cluster and its copper-responsive regulator in Sulfolobus solfataricus P2. Microbiology 152: 1969-1979.
Fagan, M.J. and M.H. Saier, Jr. (1994). P-type ATPases of eukaryotes and bacteria: sequence analyses and construction of phylogenetic trees. J. Mol. Evol. 38: 57-99.
Fan, B. and B.P. Rosen. (2002). Biochemical characterization of CopA, the Escherichia coli Cu(I)-translocating P-type ATPase. J. Biol. Chem. 277: 46987-46992.
Farthing, E.C., K.C. Henbest, T. Garcia-Becerra, K.A. Peaston, and L.E. Williams. (2023). Dissecting the relative contribution of ECA3 and group 8/9 cation diffusion facilitators to manganese homeostasis in. Plant Direct 7: e495.
Favia, M., A. Gerbino, E. Notario, V. Tragni, M.N. Sgobba, M.E. Dell''Aquila, C.L. Pierri, L. Guerra, and E. Ciani. (2022). The Non-Gastric H/K ATPase (ATP12A) Is Expressed in Mammalian Spermatozoa. Int J Mol Sci 23:.
Feng, R., Q. Chen, Y. Xu, D. Ji, C. Xie, and W. Wang. (2025). An animal-type Na/K-ATPase, , is involved in the salt tolerance of the intertidal macroalga. Front Plant Sci 16: 1571241.
Fermo, E., E. Trombetta, A.P. Marcello, C. Vercellati, G.M. Ferrari, A. Zaninoni, V. Brancaleoni, E. Di Pierro, S. Beneventi, M. Tornese, B. Fattizzo, T. Casini, P. Corti, and P. Bianchi. (2025). Not-So-Rare Defects of RBC Lipidic Composition: Four New Cases of Flippase Deficiency Due to Mutations. Int J Mol Sci 26:.
Flamant, S., P. Pescher, B. Lemercier, M. Clément-Ziza, F. Képès, M. Fellous, G. Milon, G. Marchal, and C. Besmond. (2003). Characterization of a putative type IV aminophospholipid transporter P-type ATPase. Mamm Genome 14: 21-30.
Fodor, I., L.A. Yañez-Guerra, B. Kiss, G. Büki, and Z. Pirger. (2023). Copper-transporting ATPases throughout the animal evolution - From clinics to basal neuron-less animals. Gene 885: 147720.
Foguesatto, K., C.C. Almeida, R.T. Boyle, L.E.M. Nery, and M.M. Souza. (2024). Expression of aquaporin and Na/K-ATPase in gill and gut cells of the shrimp Palaemon argentinus regulated by ecdysone. Biol Cell e202400085. [Epub: Ahead of Print]
Fortino, M., F. Arnesano, and A. Pietropaolo. (2024). Unraveling Copper Exchange in the Atox1-Cu(I)-Mnk1 Heterodimer: A Simulation Approach. J Phys Chem B 128: 5336-5343.
Friedrich, T., N.N. Tavraz, and C. Junghans. (2016). ATP1A2 Mutations in Migraine: Seeing through the Facets of an Ion Pump onto the Neurobiology of Disease. Front Physiol 7: 239.
Fu, Y., P. Ni, Y. Zhang, F. Liang, N.A. Stover, and L. Li. (2024). The genome and comparative transcriptome of the euryhaline model ciliate Paramecium duboscqui reveal adaptations to environmental salinity. BMC Biol 22: 237.
Fujisawa, C., H. Kodama, T. Hiroki, Y. Akasaka, and M. Hamanoue. (2019). ATP7A mutations in 66 Japanese patients with Menkes disease and carrier detection: A gene analysis. Pediatr Int 61: 345-350.
Furune, T., K. Hashimoto, and J. Ishiguro. (2008). Characterization of a fission yeast P(5)-type ATPase homologue that is essential for Ca2+/Mn(2+ )homeostasis in the absence of P(2)-type ATPases. Genes Genet Syst 83: 373-381.
Gaballa, A., and J.D. Helmann. (2002). A peroxide-induced zinc uptake system plays an important role in protection against oxidative stress in Bacillus subtilis. Mol. Microbiol. 45: 997-1005.
Galarza-Muñoz, G., S.I. Soto-Morales, S. Jiao, M. Holmgren, and J.J.C. Rosenthal. (2023). Molecular determinants for cold adaptation in an Antarctic Na/K-ATPase. Proc. Natl. Acad. Sci. USA 120: e2301207120.